L-histidine biosynthesis in Haloarcula marismortui (strain ATCC 43049 / DSM 3752 / JCM 8966 / VKM B-1809) (Halobacterium marismortui)

Class: Amino-acid biosynthesis

Sub-pathway: L-histidine from 5-phospho-alpha-D-ribose 1-diphosphate
Step 1 of 9: ATP phosphoribosyltransferase, gene hisG (rrnAC2835), UniProt Q5UYR5, EC 2.4.2.17
  1-(5-phospho-beta-D-ribosyl)-ATP + diphosphate = 5-phospho-alpha-D-ribose 1-diphosphate + ATP [RHEA:18473]
  Cofactors: Mg(2+)
  Regulation: Feedback inhibited by histidine.
  Location: Cytoplasm
  Evidence for the pathway: by sequence model
Step 2 of 9: Phosphoribosyl-ATP pyrophosphatase, gene hisE (rrnAC2371), UniProt Q5UZW6, EC 3.6.1.31
  1-(5-phospho-beta-D-ribosyl)-ATP + H2O = 1-(5-phospho-beta-D-ribosyl)-5'-AMP + diphosphate + H(+) [RHEA:22828]
  Location: Cytoplasm
  Evidence for the pathway: by sequence model
Step 3 of 9: Phosphoribosyl-AMP cyclohydrolase, gene hisI (rrnAC2524), UniProt Q5UZH6, EC 3.5.4.19
  1-(5-phospho-beta-D-ribosyl)-5'-AMP + H2O = 1-(5-phospho-beta-D-ribosyl)-5-[(5-phospho-beta-D-ribosylamino)methylideneamino]imidazole-4-carboxamide [RHEA:20049]
  Cofactors: Mg(2+), Zn(2+)
  Location: Cytoplasm
  Function: Catalyzes the hydrolysis of the adenine ring of phosphoribosyl-AMP.
  Evidence for the pathway: by sequence model
Step 4 of 9: 1-(5-phosphoribosyl)-5-[(5-phosphoribosylamino)methylideneamino] imidazole-4-carboxamide isomerase, gene hisA (rrnAC2529), UniProt Q5UZH1, EC 5.3.1.16
  1-(5-phospho-beta-D-ribosyl)-5-[(5-phospho-beta-D-ribosylamino)methylideneamino]imidazole-4-carboxamide = 5-[(5-phospho-1-deoxy-D-ribulos-1-ylimino)methylamino]-1-(5-phospho-beta-D-ribosyl)imidazole-4-carboxamide [RHEA:15469]
  Location: Cytoplasm
  Evidence for the pathway: by sequence model
Step 5 of 9: Imidazole glycerol phosphate synthase subunit HisF, gene hisF (rrnAC1394), UniProt Q5V2C9, EC 4.3.2.10
  5-[(5-phospho-1-deoxy-D-ribulos-1-ylimino)methylamino]-1-(5-phospho-beta-D-ribosyl)imidazole-4-carboxamide + L-glutamine = D-erythro-1-(imidazol-4-yl)glycerol 3-phosphate + 5-amino-1-(5-phospho-beta-D-ribosyl)imidazole-4-carboxamide + L-glutamate + H(+) [RHEA:24793]
  Location: Cytoplasm
  Evidence for the pathway: by sequence model
Step 5 of 9: Imidazole glycerol phosphate synthase subunit HisH, gene hisH (rrnAC2794), UniProt Q5UYV3, EC 4.3.2.10, 3.5.1.2
  5-[(5-phospho-1-deoxy-D-ribulos-1-ylimino)methylamino]-1-(5-phospho-beta-D-ribosyl)imidazole-4-carboxamide + L-glutamine = D-erythro-1-(imidazol-4-yl)glycerol 3-phosphate + 5-amino-1-(5-phospho-beta-D-ribosyl)imidazole-4-carboxamide + L-glutamate + H(+) [RHEA:24793]
  L-glutamine + H2O = L-glutamate + NH4(+) [RHEA:15889]
  Location: Cytoplasm
Step 6 of 9: Imidazoleglycerol-phosphate dehydratase, gene hisB (rrnAC2555), UniProt Q5UZF0, EC 4.2.1.19
  D-erythro-1-(imidazol-4-yl)glycerol 3-phosphate = 3-(imidazol-4-yl)-2-oxopropyl phosphate + H2O [RHEA:11040]
  Location: Cytoplasm
  Evidence for the pathway: by sequence model
Step 7 of 9: Histidinol-phosphate aminotransferase, gene hisC (rrnAC0529), UniProt Q5V4K3, EC 2.6.1.9
  L-histidinol phosphate + 2-oxoglutarate = 3-(imidazol-4-yl)-2-oxopropyl phosphate + L-glutamate [RHEA:23744]
  Cofactors: pyridoxal 5'-phosphate
  Evidence for the pathway: by sequence model
Step 9 of 9: Histidinol dehydrogenase, gene hisD (rrnAC0272), UniProt Q5V574, EC 1.1.1.23
  L-histidinol + 2 NAD(+) + H2O = L-histidine + 2 NADH + 3 H(+) [RHEA:20641]
  Cofactors: Zn(2+)
  Function: Catalyzes the sequential NAD-dependent oxidations of L-histidinol to L-histidinaldehyde and then to L-histidine.
  Evidence for the pathway: by sequence model
